superpathway of chorismate metabolism
Organism: Saccharomyces cerevisiae S288C
Type: Gene Ontology causal activity model
Gene products: ABZ1, ABZ2, ADE3, ARO1, ARO2, ARO3, ARO4, ARO7, ARO8, ARO9, CDC21, CPX-1268, CPX-1850, DFR1, FOL1, FOL2, FOL3, HIS5, MET12, MET13, MIS1, MTD1, PHA2, SHM1, SHM2, TRP1, TRP3, TRP4, TRP5, TYR1

Activities:
1. 3-deoxy-7-phosphoheptulonate synthase activity, enabled by ARO4 [automatically integrated combinatorial: GO_REF:0000123]; ARO3 [automatically integrated combinatorial: GO_REF:0000123]
   water + D-erythrose 4-phosphate(2-) + phosphonatoenolpyruvate => hydrogenphosphate + 7-phospho-2-dehydro-3-deoxy-D-arabino-heptonate [GO_REF:0000123]
   occurs in: cytosol [GO_REF:0000123]
   part of: chorismate metabolic process [GO_REF:0000123]

2. 3-dehydroquinate synthase activity, enabled by ARO1 [automatically integrated combinatorial: GO_REF:0000123]
   7-phospho-2-dehydro-3-deoxy-D-arabino-heptonate => 3-dehydroquinate + hydrogenphosphate [GO_REF:0000123]
   occurs in: cytosol [GO_REF:0000123]
   part of: chorismate metabolic process [GO_REF:0000123]

3. 3-dehydroquinate dehydratase activity, enabled by ARO1 [automatically integrated combinatorial: GO_REF:0000123]
   3-dehydroquinate => water + 3-dehydroshikimate [GO_REF:0000123]
   occurs in: cytosol [GO_REF:0000123]
   part of: chorismate metabolic process [GO_REF:0000123]

4. shikimate 3-dehydrogenase (NADP+) activity, enabled by ARO1 [automatically integrated combinatorial: GO_REF:0000123]
   hydron + 3-dehydroshikimate + NADPH(4-) => shikimate + NADP(3-) [GO_REF:0000123]
   occurs in: cytosol [GO_REF:0000123]
   part of: chorismate metabolic process [GO_REF:0000123]

5. shikimate kinase activity, enabled by ARO1 [automatically integrated combinatorial: GO_REF:0000123]
   ATP(4-) + shikimate => 3-phosphonatoshikimate(3-) + hydron + ADP(3-) [GO_REF:0000123]
   occurs in: cytosol [GO_REF:0000123]
   part of: chorismate metabolic process [GO_REF:0000123]

6. 3-phosphoshikimate 1-carboxyvinyltransferase activity, enabled by ARO1 [automatically integrated combinatorial: GO_REF:0000123]
   3-phosphonatoshikimate(3-) + phosphonatoenolpyruvate => hydrogenphosphate + 5-O-(1-carboxylatovinyl)-3-phosphonatoshikimate [GO_REF:0000123]
   occurs in: cytosol [GO_REF:0000123]
   part of: chorismate metabolic process [GO_REF:0000123]

7. chorismate synthase activity, enabled by ARO2 [automatically integrated combinatorial: GO_REF:0000123]
   5-O-(1-carboxylatovinyl)-3-phosphonatoshikimate => chorismate(2-) + hydrogenphosphate [GO_REF:0000123]
   occurs in: cytosol [GO_REF:0000123]
   part of: chorismate metabolic process [GO_REF:0000123]

8. aminodeoxychorismate synthase activity, enabled by ABZ1 [automatically integrated combinatorial: GO_REF:0000123]
   chorismate(2-) + L-glutamine zwitterion => L-glutamate(1-) + 4-amino-4-deoxychorismate(1-) [GO_REF:0000123]
   occurs in: cytosol [GO_REF:0000123]
   part of: chorismate metabolic process [GO_REF:0000123]

9. 4-amino-4-deoxychorismate lyase activity, enabled by ABZ2 [automatically integrated combinatorial: GO_REF:0000123]
   4-amino-4-deoxychorismate(1-) => pyruvate + hydron + 4-aminobenzoate [GO_REF:0000123]
   occurs in: cytosol [GO_REF:0000123]
   part of: chorismate metabolic process [GO_REF:0000123]

10. dihydropteroate synthase activity, enabled by FOL1 [automatically integrated combinatorial: GO_REF:0000123]
   4-aminobenzoate + (7,8-dihydropterin-6-yl)methyl diphosphate => 7,8-dihydropteroate + diphosphoric acid [GO_REF:0000123]
   occurs in: cytosol [GO_REF:0000123]
   part of: chorismate metabolic process [GO_REF:0000123]
   is causally upstream of step 28 (FOL1 2-amino-4-hydroxy-6-hydroxymethyldihydropteridine diphosphokinase activity) [automatically integrated combinatorial: GO_REF:0000123]

11. chorismate mutase activity, enabled by ARO7 [automatically integrated combinatorial: GO_REF:0000123]
   chorismate(2-) => (1s,4s)-prephenate(2-) [GO_REF:0000123]
   occurs in: cytosol [GO_REF:0000123]
   part of: chorismate metabolic process [GO_REF:0000123]

12. prephenate dehydratase activity, enabled by PHA2 [automatically integrated combinatorial: GO_REF:0000123]
   hydron + (1s,4s)-prephenate(2-) => water + carbon dioxide + keto-phenylpyruvate [GO_REF:0000123]
   occurs in: cytosol [GO_REF:0000123]
   part of: chorismate metabolic process [GO_REF:0000123]

13. aromatic-amino-acid:2-oxoglutarate transaminase activity, enabled by ARO9 [automatically integrated combinatorial: GO_REF:0000123]
   keto-phenylpyruvate + L-alanine zwitterion => pyruvate + L-phenylalanine zwitterion [GO_REF:0000123]
   occurs in: cytosol [GO_REF:0000123]
   part of: chorismate metabolic process [GO_REF:0000123]

14. prephenate dehydrogenase (NADP+) activity, enabled by TYR1 [automatically integrated combinatorial: GO_REF:0000123]
   (1s,4s)-prephenate(2-) + NADP(3-) => carbon dioxide + 3-(4-hydroxyphenyl)pyruvate + NADPH(4-) [GO_REF:0000123]
   occurs in: cytosol [GO_REF:0000123]
   part of: chorismate metabolic process [GO_REF:0000123]

15. aromatic-amino-acid:2-oxoglutarate transaminase activity, enabled by ARO9 [automatically integrated combinatorial: GO_REF:0000123]
   3-(4-hydroxyphenyl)pyruvate + L-alanine zwitterion => pyruvate + L-tyrosine zwitterion [GO_REF:0000123]
   occurs in: cytosol [GO_REF:0000123]
   part of: chorismate metabolic process [GO_REF:0000123]

16. anthranilate synthase activity, enabled by CPX-1850 [automatically integrated combinatorial: GO_REF:0000123]
   chorismate(2-) + L-glutamine zwitterion => pyruvate + hydron + anthranilate + L-glutamate(1-) [GO_REF:0000123]
   occurs in: cytosol [GO_REF:0000123]
   part of: chorismate metabolic process [GO_REF:0000123]

17. L-histidinol-phosphate:2-oxoglutarate transaminase activity, enabled by HIS5 [automatically integrated combinatorial: GO_REF:0000123]; ARO8 [automatically integrated combinatorial: GO_REF:0000123]
   keto-phenylpyruvate + L-glutamate(1-) => 2-oxoglutarate(2-) + L-phenylalanine zwitterion [GO_REF:0000123]
   occurs in: cytosol [GO_REF:0000123]
   part of: chorismate metabolic process [GO_REF:0000123]

18. aromatic-amino-acid:2-oxoglutarate transaminase activity, enabled by ARO8 [automatically integrated combinatorial: GO_REF:0000123]
   2-oxoglutarate(2-) + L-tyrosine zwitterion => L-glutamate(1-) + 3-(4-hydroxyphenyl)pyruvate [GO_REF:0000123]
   occurs in: cytosol [GO_REF:0000123]
   part of: chorismate metabolic process [GO_REF:0000123]

19. dihydrofolate synthase activity, enabled by FOL3 [automatically integrated combinatorial: GO_REF:0000123]
   7,8-dihydropteroate + L-glutamate(1-) + ATP(4-) => hydron + hydrogenphosphate + ADP(3-) + dihydrofolate(2-) [GO_REF:0000123]
   occurs in: cytosol [GO_REF:0000123]
   part of: chorismate metabolic process [GO_REF:0000123]

20. anthranilate phosphoribosyltransferase activity, enabled by TRP4 [automatically integrated combinatorial: GO_REF:0000123]
   anthranilate + 5-O-phosphonato-alpha-D-ribofuranosyl diphosphate(5-) => N-(5-phosphonato-beta-D-ribosyl)anthranilate + diphosphoric acid [GO_REF:0000123]
   occurs in: cytosol [GO_REF:0000123]
   part of: chorismate metabolic process [GO_REF:0000123]

21. phosphoribosylanthranilate isomerase activity, enabled by TRP1 [automatically integrated combinatorial: GO_REF:0000123]
   N-(5-phosphonato-beta-D-ribosyl)anthranilate => 1-(2-carboxylatophenylamino)-1-deoxy-D-ribulose 5-phosphate(3-) [GO_REF:0000123]
   occurs in: cytosol [GO_REF:0000123]
   part of: chorismate metabolic process [GO_REF:0000123]

22. indole-3-glycerol-phosphate synthase activity, enabled by TRP3 [automatically integrated combinatorial: GO_REF:0000123]
   hydron + 1-(2-carboxylatophenylamino)-1-deoxy-D-ribulose 5-phosphate(3-) => water + carbon dioxide + (1S,2R)-1-C-(indol-3-yl)glycerol 3-phosphate(2-) [GO_REF:0000123]
   occurs in: cytosol [GO_REF:0000123]
   part of: chorismate metabolic process [GO_REF:0000123]

23. tryptophan synthase activity, enabled by TRP5 [automatically integrated combinatorial: GO_REF:0000123]
   L-serine zwitterion + (1S,2R)-1-C-(indol-3-yl)glycerol 3-phosphate(2-) => water + L-tryptophan zwitterion + D-glyceraldehyde 3-phosphate(2-) [GO_REF:0000123]
   occurs in: cytosol [GO_REF:0000123]
   part of: chorismate metabolic process [GO_REF:0000123]

24. GTP cyclohydrolase I activity, enabled by FOL2 [automatically integrated combinatorial: GO_REF:0000123]
   water + GTP(4-) => hydron + formate + 7,8-dihydroneopterin 3'-triphosphate(4-) [GO_REF:0000123]
   occurs in: cytosol [GO_REF:0000123]
   part of: chorismate metabolic process [GO_REF:0000123]

25. dihydroneopterin triphosphate pyrophosphohydrolase activity
   water + 7,8-dihydroneopterin 3'-triphosphate(4-) => hydron + diphosphoric acid + 7,8-dihydroneopterin 3'-phosphate(2-) [GO_REF:0000123]
   occurs in: cytosol [GO_REF:0000123]
   part of: chorismate metabolic process [GO_REF:0000123]

26. 
   water + 7,8-dihydroneopterin 3'-phosphate(2-) => 7,8-dihydroneopterin + hydrogenphosphate [GO_REF:0000123]
   occurs in: cytosol [GO_REF:0000123]
   part of: chorismate metabolic process [GO_REF:0000123]

27. dihydroneopterin aldolase activity, enabled by FOL1 [automatically integrated combinatorial: GO_REF:0000123]
   7,8-dihydroneopterin => glycolaldehyde + 2-amino-6-(hydroxymethyl)-7,8-dihydropteridin-4-one [GO_REF:0000123]
   occurs in: cytosol [GO_REF:0000123]
   part of: chorismate metabolic process [GO_REF:0000123]

28. 2-amino-4-hydroxy-6-hydroxymethyldihydropteridine diphosphokinase activity, enabled by FOL1 [automatically integrated combinatorial: GO_REF:0000123]
   ATP(4-) + 2-amino-6-(hydroxymethyl)-7,8-dihydropteridin-4-one => hydron + adenosine 5'-monophosphate(2-) + (7,8-dihydropterin-6-yl)methyl diphosphate [GO_REF:0000123]
   occurs in: cytosol [GO_REF:0000123]
   part of: chorismate metabolic process [GO_REF:0000123]

29. dihydrofolate reductase activity, enabled by DFR1 [automatically integrated combinatorial: GO_REF:0000123]
   hydron + dihydrofolate(2-) + NADPH(4-) => chemical entity + NADP(3-) [GO_REF:0000123]
   occurs in: cytosol [GO_REF:0000123]
   part of: chorismate metabolic process [GO_REF:0000123]
   is causally upstream of step 33 (MIS1, ADE3 formate-tetrahydrofolate ligase activity) [automatically integrated combinatorial: GO_REF:0000123]; step 31 (CPX-1268 glycine dehydrogenase (decarboxylating) activity) [automatically integrated combinatorial: GO_REF:0000123]; step 30 (SHM1, SHM2 glycine hydroxymethyltransferase activity) [automatically integrated combinatorial: GO_REF:0000123]

30. glycine hydroxymethyltransferase activity, enabled by SHM1 [automatically integrated combinatorial: GO_REF:0000123]; SHM2 [automatically integrated combinatorial: GO_REF:0000123]
   L-serine zwitterion + unnamed entity => water + 5,10-methylenetetrahydrofolic acid + glycine zwitterion [GO_REF:0000123]
   occurs in: cytosol [GO_REF:0000123]
   part of: chorismate metabolic process [GO_REF:0000123]

31. glycine dehydrogenase (decarboxylating) activity, enabled by CPX-1268 [automatically integrated combinatorial: GO_REF:0000123]
   glycine zwitterion + NAD(1-) => carbon dioxide + 5,10-methylenetetrahydrofolic acid + ammonium + NADH(2-) [GO_REF:0000123]
   occurs in: cytosol [GO_REF:0000123]
   part of: chorismate metabolic process [GO_REF:0000123]

32. methylenetetrahydrofolate dehydrogenase (NAD+) activity, enabled by MTD1 [automatically integrated combinatorial: GO_REF:0000123]
   5,10-methylenetetrahydrofolic acid + NAD(1-) => chemical entity + NADH(2-) [GO_REF:0000123]
   occurs in: cytosol [GO_REF:0000123]
   part of: chorismate metabolic process [GO_REF:0000123]
   is causally upstream of step 35 (MIS1, ADE3 formate-tetrahydrofolate ligase activity) [automatically integrated combinatorial: GO_REF:0000123]

33. formate-tetrahydrofolate ligase activity, enabled by MIS1 [automatically integrated combinatorial: GO_REF:0000123]; ADE3 [automatically integrated combinatorial: GO_REF:0000123]
   formate + ATP(4-) + unnamed entity => 10-formyltetrahydrofolyl-(Glu)n polyanion + hydrogenphosphate + ADP(3-) [GO_REF:0000123]
   occurs in: cytosol [GO_REF:0000123]
   part of: chorismate metabolic process [GO_REF:0000123]

34. methenyltetrahydrofolate cyclohydrolase activity, enabled by MIS1 [automatically integrated combinatorial: GO_REF:0000123]; ADE3 [automatically integrated combinatorial: GO_REF:0000123]
   10-formyltetrahydrofolyl-(Glu)n polyanion + hydron => chemical entity + water [GO_REF:0000123]
   occurs in: cytosol [GO_REF:0000123]
   part of: chorismate metabolic process [GO_REF:0000123]
   is causally upstream of step 35 (MIS1, ADE3 formate-tetrahydrofolate ligase activity) [automatically integrated combinatorial: GO_REF:0000123]

35. formate-tetrahydrofolate ligase activity, enabled by MIS1 [automatically integrated combinatorial: GO_REF:0000123]; ADE3 [automatically integrated combinatorial: GO_REF:0000123]
   unnamed entity + NADPH(4-) => 5,10-methylenetetrahydrofolic acid + NADP(3-) [GO_REF:0000123]
   occurs in: cytosol [GO_REF:0000123]
   part of: chorismate metabolic process [GO_REF:0000123]

36. thymidylate synthase activity, enabled by CDC21 [automatically integrated combinatorial: GO_REF:0000123]
   5,10-methylenetetrahydrofolic acid + dUMP(2-) => dihydrofolate(2-) + dTMP(2-) [GO_REF:0000123]
   occurs in: cytosol [GO_REF:0000123]
   part of: chorismate metabolic process [GO_REF:0000123]

37. methylenetetrahydrofolate reductase [NAD(P)H] activity, enabled by MET13 [automatically integrated combinatorial: GO_REF:0000123]; MET12 [automatically integrated combinatorial: GO_REF:0000123]
   NAD(P)H + hydron + 5,10-methylenetetrahydrofolic acid => NAD(P)(+) + chemical entity [GO_REF:0000123]
   occurs in: cytosol [GO_REF:0000123]
   part of: chorismate metabolic process [GO_REF:0000123]